One subsystem of iSDY_1059, a genome-scale metabolic model of Shigella dysenteriae Sd197: 2 reactions and 2 genes.

1. Piperideine dehydrogenase, EC 1.5.1
   2 H2O + NAD+ + Piperideine => 5-Aminopentanoate + H+ + NADH  (cytosol)
   Genes: yhaE [SDY_3319]

2. Glutaryl-CoA synthetase, EC 6.2.1.6
   ATP + CoA + Glutarate => ADP + Glutaryl-CoA mitochondria + Phosphate  (cytosol)
   Genes: sucD [SDY_0667]

Subsystem: Lysine Metabolism